MNXR207074: reaction in the MetaNetX namespace

Reaction: 6 2-methylpropanoate + CO2 + H(+) + 5 NH4(+) = 5 L-valine + 4 H2O
Mass and charge balanced.

The same reaction in each source database:
- VMH VALO: 4 Water + 5 L-valine => h + 5 Ammonium + Carbon dioxide + 6 Isobutyrate, 2-Methylpropanoate
